RBM15: pathway-derived functional interactions
Reactome functional interaction network. Organism: Homo sapiens.

RBM15 is acted on by [expression control] BRCA1, E2F1, ZBTB33.